GMP biosynthesis via salvage pathway in Histophilus somni (strain 129Pt) (Haemophilus somnus)

Class: Purine metabolism

Sub-pathway: GMP from guanine
Step 1 of 1: Xanthine-guanine phosphoribosyltransferase, gene gpt (HS_0003), UniProt Q0I1C0, EC 2.4.2.-, 2.4.2.22
  guanine + 5-phospho-alpha-D-ribose 1-diphosphate => GMP + diphosphate [RHEA:25424]
  xanthine + 5-phospho-alpha-D-ribose 1-diphosphate => XMP + diphosphate [RHEA:10800]
  hypoxanthine + 5-phospho-alpha-D-ribose 1-diphosphate => IMP + diphosphate [RHEA:17973]
  Cofactors: Mg(2+)
  Location: Cell inner membrane; Peripheral membrane protein
  Evidence for the pathway: by sequence model
